Reaction: 24 UDP (MNXM1102128) + Isoheptadecanoyllipoteichoic acid (n=24), linked, N-acetyl-D-glucosamine (MNXM8761) = 24 UDP-N-acetyl-alpha-D-glucosamine (MNXM1104529) + Isoheptadecanoyllipoteichoic acid (n=24), linked, unsubstituted (MNXM5792)
Not balanced or not checked.
Compounds:
- UDP (MNXM1102128; chebi:58223), C9H11N2O12P2, charge -3, SMILES O=C1C=CN([C@@H]2O[C@H](COP(=O)([O-])OP(=O)([O-])[O-])[C@@H](O)[C@H]2O)C(=O)N1
- Isoheptadecanoyllipoteichoic acid (n=24), linked, N-acetyl-D-glucosamine (MNXM8761; seedM:cpd15767)
- UDP-N-acetyl-alpha-D-glucosamine (MNXM1104529; chebi:57705), C17H25N3O17P2, charge -2, SMILES CC(=O)N[C@H]1[C@@H](OP(=O)([O-])OP(=O)([O-])OC[C@H]2O[C@@H](N3C=CC(=O)NC3=O)[C@H](O)[C@@H]2O)O[C@H](CO)[C@@H](O)[C@@H]1O
- Isoheptadecanoyllipoteichoic acid (n=24), linked, unsubstituted (MNXM5792; seedM:cpd15749)

The same reaction in each source database:
- ModelSEED: 24 UDP-N-acetylglucosamine + Isoheptadecanoyllipoteichoic acid (n=24), linked, unsubstituted = 24 UDP + Isoheptadecanoyllipoteichoic acid (n=24), linked, N-acetyl-D-glucosamine

Names: isoheptadecanoyl-lipoteichoic acid synthesis (n=24), linked, N-acetylglucosamine substituted
EC numbers: 2.7.8.-
Source identifiers: ModelSEED rxn10310
MetaNetX MNXR136306
